PAQR5
Organism: Homo sapiens
Identifier: Q9NXK6
Protein name: Membrane progestin receptor gamma

Regulation collected from pathway and interaction resources:
- AR (Androgen receptor) regulates transcription of PAQR5 [HTRIdb; PMID 20610535]
- E2F4 (Transcription factor E2F4) regulates transcription of PAQR5 [HTRIdb; PMID 17531812]

Intercellular roles and location: extracellular, intracellular, plasma membrane, plasma membrane transmembrane, receptor, transmembrane, transmembrane predicted